Pathway figure: Activation of the innate immune response by mtRNA
Paper: Mitochondrial RNA in Inflammation. Jian Chen, et al. Int J Biol Sci. 2025;21(12). PMC12435480, F2
Text mining of the figure suggests these Homo sapiens genes: TLR8, TNF, IRF3, BAX, NLRP3

Caption: Activation of the innate immune response by mtRNA. Key steps of the process are presented on the simplified diagram. Mitochondrial dysfunction triggers stress signals that activate BAX/BAK, which oligomerize and insert into the outer mitochondrial membrane, forming pores that increase MOMP and release mtRNA into the cytoplasm, thereby activating the innate immune response. RIG-I and MDA5 recognize and bind mtRNA, interacting with MAVS to recruit kinase complexes such as TBK1/IKKε, which activate downstream signaling pathways. RIG-I activates IRF3/7 to promote IFN-β expression, while MDA5 activates NF-κB and IRF3/IRF7, inducing the transcription of TNF-α and IL-6, as well as IFN-β expression. mtRNA activates immune cells through the TLR8-mediated pathway, triggering the NF-κB signaling pathway and promoting the secretion of TNF-α and IL-6. This process relies on Unc93B1 to deliver TLR8 to the endosome. mtRNA interacts with PKR, activating NF-κB and IRF3/IRF7-mediated pathways, which upregulate TNF-α, IL-6, and IFN-β. The NLRP3 inflammasome, composed of NLRP3, ASC, and pro-caspase-1, is indirectly activated by mtDAMPs such as mtDNA and mtRNA released into the cytoplasm due to mitochondrial damage. These mtDAMPs bind to the PYD domain of ASC or promote ASC speck formation, ultimately enhancing the expression of IL-1β and IL-18. MOMP; outer mitochondrial membrane permeability, BAX/BAK; BCL-2-associated X protein/BCL-2 antagonist or killer, TLR8; Toll-like receptor 8, MDA5; melanoma differentiation-associated protein 5, PKR; protein kinase R, RIG-I; retinoic acid-inducible gene I, NF-κB; nuclear factor-κB, IRF3/7; interferon regulatory factor 3/7, mtDAMPs; mitochondrial damage-associated molecular patterns, ASC; apoptosis-associated speck-like protein containing a CARD
